# CNTNAP2
Organism: Homo sapiens
Identifier: Q9UHC6
Protein name: Contactin-associated protein-like 2

Regulation collected from pathway and interaction resources:
1. CNTN2 (Contactin-2) acts on CNTNAP2 [BioGRID, CellTalkDB, Fantom5, HPRD, Ramilowski2015, STRING, Wang, connectomeDB2020, iTALK; PMID 28533267, 12975355]
2. CASK (Peripheral plasma membrane protein CASK) acts on CNTNAP2 [DOMINO, HPRD, PDZBase, PhosphoPoint, SPIKE; PMID 12093160]
3. FOXP2 (Forkhead box protein P2) represses transcription of CNTNAP2 [DoRothEA-A, ExTRI, HTRI, HTRIdb, TRRUST, DoRothEA confidence A; PMID 18987363, 18987364, 19582487]
4. STOX1 (Storkhead-box protein 1) represses transcription of CNTNAP2 [SIGNOR; PMID 22728895]
5. TCF4 (Transcription factor 4) induces transcription of CNTNAP2 [SIGNOR, TRRUST, DoRothEA confidence D; PMID 22777675]
6. Binding partners, no direction known: CTR9 [HPRD, SPIKE; PMID 12421765]; EPB41L3 [HPRD, SPIKE; PMID 12542678, 16713569]; MACF1 [HPRD, SPIKE; PMID 12421765, 17145710]; MACF1 [HPRD, SPIKE; PMID 12421765, 17145710]; ZMIZ1 [HPRD, SPIKE; PMID 12421765, 17145710]

Intercellular roles and location: adhesion, cell adhesion, cell surface, intracellular, plasma membrane transmembrane, receptor, transmembrane, transmembrane predicted